EC 1.1.2.5: D-lactate dehydrogenase (cytochrome c-553)

Class: Oxidoreductases (EC 1.-.-.-) > Acting on the CH-OH group of donors (EC 1.1.-.-) > With a cytochrome as acceptor (EC 1.1.2.-)
Reaction catalysed:
- 2 Fe(III)-[cytochrome c553] + (R)-lactate = 2 Fe(II)-[cytochrome c553] + pyruvate + 2 H(+)
Rhea reactions: 2 Fe(III)-[cytochrome c553] + (R)-lactate = 2 Fe(II)-[cytochrome c553] + pyruvate + 2 H(+) (RHEA:16465)
Comments:
- The enzyme from the sulfate-reducing bacterium Desulfovibrio vulgaris can also act on (R)-2-hydroxybutanoate.
